Chorismate biosynthesis in Corynebacterium diphtheriae (strain ATCC 700971 / NCTC 13129 / Biotype gravis)

Class: Metabolic intermediate biosynthesis

Sub-pathway: chorismate from D-erythrose 4-phosphate and phosphoenolpyruvate
Step 2 of 7: 3-dehydroquinate synthase, gene aroB (DIP1343), UniProt Q6NH04, EC 4.2.3.4
  7-phospho-2-dehydro-3-deoxy-D-arabino-heptonate = 3-dehydroquinate + phosphate [RHEA:21968]
  Cofactors: Co(2+), Zn(2+), NAD(+)
  Location: Cytoplasm
  Function: Catalyzes the conversion of 3-deoxy-D-arabino-heptulosonate 7-phosphate (DAHP) to dehydroquinate (DHQ).
  Evidence for the pathway: by sequence model
Step 3 of 7: 3-dehydroquinate dehydratase, gene aroQ (DIP1342), UniProt Q6NH05, EC 4.2.1.10
  3-dehydroquinate = 3-dehydroshikimate + H2O [RHEA:21096]
  Function: Catalyzes a trans-dehydration via an enolate intermediate.
  Evidence for the pathway: by sequence model
Step 5 of 7: Shikimate kinase, gene aroK (DIP1344), UniProt Q6NH03, EC 2.7.1.71
  shikimate + ATP = 3-phosphoshikimate + ADP + H(+) [RHEA:13121]
  Cofactors: Mg(2+)
  Location: Cytoplasm
  Function: Catalyzes the specific phosphorylation of the 3-hydroxyl group of shikimic acid using ATP as a cosubstrate.
  Evidence for the pathway: by sequence model
Step 7 of 7: Chorismate synthase, gene aroC (DIP1345), UniProt Q6NH02, EC 4.2.3.5
  5-O-(1-carboxyvinyl)-3-phosphoshikimate = chorismate + phosphate [RHEA:21020]
  Cofactors: FMNH2
  Function: Catalyzes the anti-1,4-elimination of the C-3 phosphate and the C-6 proR hydrogen from 5-enolpyruvylshikimate-3-phosphate (EPSP) to yield chorismate, which is the branch point compound that serves as the starting substrate for the three terminal pathways of aromatic amino acid biosynthesis. This reaction introduces a second double bond into the aromatic ring system.
  Evidence for the pathway: by sequence model
